Organism: Homo sapiens

Components:
RBX1 (E3 ubiquitin-protein ligase RBX1, UniProt P62877)
CUL2 (Cullin-2, UniProt Q13617)
ELOC (Elongin-C, UniProt Q15369)
ELOB (Elongin-B, UniProt Q15370)
ZYG11B (Protein zyg-11 homolog B, UniProt Q9C0D3)

EC: 2.3.2.27
Evidence: biological system reconstruction evidence based on inference from background scientific knowledge used in manual assertion (ECO:0005547)
References: PMID 32627813, PMID 22649776, PMID 31273098, PMID 34214466, PMID 27222660

Complex: ZYG11B-Elongin C-Elongin B E3 ubiquitin ligase complex
Complex Portal accession: CPX-2220
Also called: CRL2(ZYG11B) complex; CBC(ZYG11B) complex

E3 ubiquitin ligase complex which targets degradation signals (degrons) within the N-termini of substrate proteins. Plays a role in apoptosis as N-terminal glycine degrons are strongly enriched at caspase cleavage sites. Important in the quality control of protein N-myristoylation in which N-terminal glycine degrons are conditionally exposed after a failure of N-myristoylation.

Properties: The cullin protein (CUL2) acts as an assembly factor that provides a scaffold for assembly of a RING box-domain protein (RBX1), the adaptor subunits (ELOB and ELOC) and a substrate receptor (ZYG11B) which in turn recognize specific substrate proteins for ubiquitination. ZYG11B armadillo (ARM) repeats form a deep and narrow cavity which engages mainly the first four residues of Gly/N-degrons.

Gene Ontology: Cul2-RING ubiquitin ligase complex (GO:0031462); ubiquitin protein ligase activity (GO:0061630); proteasome-mediated ubiquitin-dependent protein catabolic process (GO:0043161)